blr3394 - Rhizobiales
Rhizobiales, RegPrecise 3

Biological process: Sugar utilization
Regulator family: LacI
Regulator type: Transcription factor
Genomes: Bradyrhizobium japonicum USDA 110 (6 genes); Bradyrhizobium sp. BTAi1 (6 genes)
Most common sites: TTTTAGTTGCGCACCTCAAA, TTTTAGTTGCGCACCTCAAT

Regulated gene orthologs, most conserved first:
- blr3389 (Sugar ABC transporter, substrate-binding protein): 2 of 2 genomes (blr3389, BBta_3985)
- blr3390 (Sugar ABC transporter, transmembrane component): 2 of 2 genomes (blr3390, BBta_3986)
- blr3391 (Sugar ABC transporter, transmembrane component): 2 of 2 genomes (blr3391, BBta_3987)
- COG0673 (Predicted dehydrogenases and related proteins): 2 of 2 genomes (blr3392, BBta_3988)
- COG3828 (hypothetical protein): 2 of 2 genomes (blr3393, BBta_3989)
- blr3394 (Transcriptional regulator, LacI family): 2 of 2 genomes (blr3394, BBta_3990)
